Relations of Homo sapiens LYRM1 in Comparative Toxicogenomics Database, through Pathway Commons
Gene-to-gene relations here were derived automatically, often by joining two papers through a shared chemical. They need not mean that one gene acts on the other.

LYRM1 has its expression controlled by PPARA [PMID 19710929].
LYRM1 is affected by 4,4'-sulfonyldiphenol [PMID 34186270]; Arsenic [PMID 25304211]; Lactic Acid [PMID 30851411]; N(alpha)-methyl-L-tryptophan [PMID 31054353]; acrylamide [PMID 32763439]; aflatoxin B1 [PMID 27153756]; aristolochic acid A [PMID 33212167]; atrazine [PMID 22378314]; benzo[a]pyrene [PMID 27901495]; carbamazepine [PMID 25979313]; copper(II) sulfate [PMID 19549813]; ethyl methanesulfonate [PMID 23649840]; fenofibrate [PMID 25572481]; methyl methanesulfonate [PMID 23649840, 26011545]; perfluorononanoic acid [PMID 32588087]; perfluorooctanoic acid [PMID 32588087]; pirinixic acid [PMID 19710929]; sunitinib [PMID 31533062]; temozolomide [PMID 31758290]; valproic acid [PMID 29154799].